orsellinate decarboxylase
Rhea reaction RHEA:16733

Enzyme classification: EC 4.1.1.58, orsellinate decarboxylase
Equation: orsellinate + H(+) = orcinol + CO2
Left side:
- orsellinate [o-orsellinate]: CHEBI:16162; formula C8H7O4, charge -1; SMILES Cc1cc(O)cc(O)c1C(=O)[O-]
- H(+) [hydron]: CHEBI:15378; formula H, charge 1; SMILES [H+]
Right side:
- orcinol: CHEBI:16536; formula C7H8O2, charge 0; SMILES Cc1cc(O)cc(O)c1
- CO2 [carbon dioxide]: CHEBI:16526; formula CO2, charge 0; SMILES O=C=O
Reaction SMILES (left to right): CC1=C(C(=O)[O-])C(O)=CC(O)=C1.[H+]>>CC1=CC(O)=CC(O)=C1.O=C=O
Status: approved, chemically balanced.
Gene Ontology function: GO:0050159 orsellinate decarboxylase activity
Cross-references: MetaCyc ORSELLINATE-DECARBOXYLASE-RXN; KEGG R02831
Comment: Published in: Pettersson, G. An orsellinic acid decarboxylase isolated from Gliocladium roseum. Acta Chem. Scand. 19 (1965) 2013–2021

Enzymes curated in Swiss-Prot (1 proteins, 1 organisms):
- Arthrobacter sp: oad, Orsellinic acid decarboxylase (P0DY76; physiological direction left-to-right; experimental; PMID:32828832)

Literature: PMID:32828832, PMID:5128738
